Causal activity model. Organism: Mus musculus.

1. activity of Abcc9 [PMID 24648545]
   occurs in: heart [PMID 24648545]
   is causally upstream of or within cellular respiration [PMID 24648545]

2. activity of Abcc9 [PMID 24648545]
   occurs in: cardiac muscle cell [PMID 24648545]
   is causally upstream of or within response to xenobiotic stimulus [PMID 24648545]

3. activity of Abcc9 [PMID 24648545]
   occurs in: cardiac muscle cell [PMID 24648545]
   is causally upstream of or within response to hydrogen peroxide [PMID 24648545]

4. activity of Abcc9 [PMID 24648545]
   occurs in: mitochondrion [PMID 24648545]
   is causally upstream of or within action potential [PMID 24648545]

5. activity of Abcc9 [PMID 24648545]
   occurs in: cardiac muscle cell [PMID 24648545]
   is causally upstream of or within fatty acid oxidation [PMID 24648545]

6. activity of Abcc9 [PMID 24648545]
   occurs in: cardiac muscle cell [PMID 24648545]
   is causally upstream of or within oxygen metabolic process [PMID 24648545]

7. activity of Abcc9 [PMID 24648545]
   occurs in: cardiac muscle cell [PMID 24648545]
   is causally upstream of or within mitochondrion organization [PMID 24648545]

Gene products: Abcc9

Model: Abcc9 mouse PMID:24648545